MNXR203463: reaction in the MetaNetX namespace

Reaction: UDP + mogroside IV + H(+) = UDP-alpha-D-glucose + mogroside III
Mass and charge balanced.

The same reaction in each source database:
- Rhea 81923: mogroside IIIE + UDP-alpha-D-glucose = mogroside IV + UDP + H(+)
